A mathematical model (Homo sapiens)

321. v330 (Ras_activated:GTP)_i +  (ErbB1:ErbB4)#P:GAP:(Shc#P):Grb2:Sos  -> (ErbB1:ErbB4)#P:GAP:(Shc#P):Grb2:Sos:(Ras:GTP)  k20 kd20: (Ras_activated:GTP)_i + (ErbB1:ErbB4)_P:GAP:(Shc_P):Grb2:Sos [endosomal membrane] <=> (ErbB1:ErbB4)_P:GAP:(Shc_P):Grb2:Sos:(Ras:GTP) [endosomal membrane]
   rate = k20 * c71 * c203 - kd20 * c221
322. v331 Ras_activated:GTP +  2(ErbB2)#P:GAP:(Shc#P):Grb2:Sos  -> 2(ErbB2)#P:GAP:(Shc#P):Grb2:Sos:(Ras:GTP)  k20 kd20: Ras_activated:GTP + 2(ErbB2)_P:GAP:(Shc_P):Grb2:Sos [plasma membrane] <=> 2(ErbB2)_P:GAP:(Shc_P):Grb2:Sos:(Ras:GTP) [plasma membrane]
   rate = k20 * c43 * c303 - kd20 * c309
323. v332 (Ras_activated:GTP)_i +  2(ErbB2)#P:GAP:(Shc#P):Grb2:Sos  -> 2(ErbB2)#P:GAP:(Shc#P):Grb2:Sos:(Ras:GTP)  k20 kd20: (Ras_activated:GTP)_i + 2(ErbB2)_P:GAP:(Shc_P):Grb2:Sos [endosomal membrane] <=> 2(ErbB2)_P:GAP:(Shc_P):Grb2:Sos:(Ras:GTP) [endosomal membrane]
   rate = k20 * c71 * c305 - kd20 * c311
324. v333 2(ErbB2)#P:GAP:Grb2:Sos +  Ras_activated:GTP  -> 2(ErbB2)#P:GAP:Grb2:Sos:(Ras:GTP)  k20 kd20: 2(ErbB2)_P:GAP:Grb2:Sos [plasma membrane] + Ras_activated:GTP <=> 2(ErbB2)_P:GAP:Grb2:Sos:(Ras:GTP) [plasma membrane]
   rate = k20 * c315 * c43 - kd20 * c321
325. v334 2(ErbB2)#P:GAP:Grb2:Sos +  (Ras_activated:GTP)_i  -> 2(ErbB2)#P:GAP:Grb2:Sos:(Ras:GTP)  k20 kd20: 2(ErbB2)_P:GAP:Grb2:Sos [endosomal membrane] + (Ras_activated:GTP)_i <=> 2(ErbB2)_P:GAP:Grb2:Sos:(Ras:GTP) [endosomal membrane]
   rate = k20 * c317 * c71 - kd20 * c323
326. v335 (ErbB4:ErbB2)#P:GAP:Grb2:Sos +  Ras_activated:GTP  -> (ErbB4:ErbB2)#P:GAP:Grb2:Sos:(Ras:GTP)  k20 kd20: (ErbB4:ErbB2)_P:GAP:Grb2:Sos [plasma membrane] + Ras_activated:GTP <=> (ErbB4:ErbB2)_P:GAP:Grb2:Sos:(Ras:GTP) [plasma membrane]
   rate = k20 * c390 * c43 - kd20 * c402
327. v336 (ErbB4:ErbB2)#P:GAP:Grb2:Sos +  (Ras_activated:GTP)_i  -> (ErbB4:ErbB2)#P:GAP:Grb2:Sos:(Ras:GTP)  k20 kd20: (ErbB4:ErbB2)_P:GAP:Grb2:Sos [endosomal membrane] + (Ras_activated:GTP)_i <=> (ErbB4:ErbB2)_P:GAP:Grb2:Sos:(Ras:GTP) [endosomal membrane]
   rate = k20 * c392 * c71 - kd20 * c404
328. v337 (ErbB3:ErbB2)#P:GAP:Grb2:Sos +  Ras_activated:GTP  -> (ErbB3:ErbB2)#P:GAP:Grb2:Sos:(Ras:GTP)  k20 kd20: (ErbB3:ErbB2)_P:GAP:Grb2:Sos [plasma membrane] + Ras_activated:GTP <=> (ErbB3:ErbB2)_P:GAP:Grb2:Sos:(Ras:GTP) [plasma membrane]
   rate = k20 * c387 * c43 - kd20 * c399
329. v338 (ErbB3:ErbB2)#P:GAP:Grb2:Sos +  (Ras_activated:GTP)_i  -> (ErbB3:ErbB2)#P:GAP:Grb2:Sos:(Ras:GTP)  k20 kd20: (ErbB3:ErbB2)_P:GAP:Grb2:Sos [endosomal membrane] + (Ras_activated:GTP)_i <=> (ErbB3:ErbB2)_P:GAP:Grb2:Sos:(Ras:GTP) [endosomal membrane]
   rate = k20 * c389 * c71 - kd20 * c401
330. v339 2(ErbB2)#P:GAP:Grb2:Sos +  Ras:GDP  -> 2(ErbB2)#P:GAP:Grb2:Sos:(Ras:GTP)  k21 kd21: 2(ErbB2)_P:GAP:Grb2:Sos [plasma membrane] + Ras:GDP <=> 2(ErbB2)_P:GAP:Grb2:Sos:(Ras:GTP) [plasma membrane]
   rate = k21 * c315 * c26 - kd21 * c321
331. v340 2(ErbB2)#P:GAP:Grb2:Sos +  Ras:GDP  -> 2(ErbB2)#P:GAP:Grb2:Sos:(Ras:GTP)  k21 kd21: 2(ErbB2)_P:GAP:Grb2:Sos [endosomal membrane] + Ras:GDP <=> 2(ErbB2)_P:GAP:Grb2:Sos:(Ras:GTP) [endosomal membrane]
   rate = k21 * c317 * c26 - kd21 * c323
332. v341 2(ErbB2)#P:GAP:(Shc#P):Grb2:Sos +  Ras:GDP  -> 2(ErbB2)#P:GAP:(Shc#P):Grb2:Sos:(Ras:GTP)  k21 kd21: 2(ErbB2)_P:GAP:(Shc_P):Grb2:Sos [plasma membrane] + Ras:GDP <=> 2(ErbB2)_P:GAP:(Shc_P):Grb2:Sos:(Ras:GTP) [plasma membrane]
   rate = k21 * c303 * c26 - kd21 * c309
333. v342 2(ErbB2)#P:GAP:(Shc#P):Grb2:Sos +  Ras:GDP  -> 2(ErbB2)#P:GAP:(Shc#P):Grb2:Sos:(Ras:GTP)  k21 kd21: 2(ErbB2)_P:GAP:(Shc_P):Grb2:Sos [endosomal membrane] + Ras:GDP <=> 2(ErbB2)_P:GAP:(Shc_P):Grb2:Sos:(Ras:GTP) [endosomal membrane]
   rate = k21 * c305 * c26 - kd21 * c311
334. v343 2(EGF:ErbB1)#P:GAP:(Shc#P):Grb2:Sos +  Ras:GDP  -> 2(EGF:ErbB1)#P:GAP:(Shc#P):Grb2:Sos:(Ras:GTP)  k21 kd21: 2(EGF:ErbB1)_P:GAP:(Shc_P):Grb2:Sos [endosomal membrane] + Ras:GDP <=> 2(EGF:ErbB1)_P:GAP:(Shc_P):Grb2:Sos:(Ras:GTP) [endosomal membrane]
   rate = k21 * c66 * c26 - kd21 * c68
335. v344 2(EGF:ErbB1)#P:GAP:Grb2:Sos +  Ras:GDP  -> 2(EGF:ErbB1)#P:GAP:Grb2:Sos:(Ras:GTP)  k21 kd21: 2(EGF:ErbB1)_P:GAP:Grb2:Sos [endosomal membrane] + Ras:GDP <=> 2(EGF:ErbB1)_P:GAP:Grb2:Sos:(Ras:GTP) [endosomal membrane]
   rate = k21 * c19 * c26 - kd21 * c21
336. v345 2(EGF:ErbB1)#P:GAP:(Shc#P):Grb2:Sos +  Ras:GDP  -> 2(EGF:ErbB1)#P:GAP:(Shc#P):Grb2:Sos:(Ras:GTP)  k21 kd21: 2(EGF:ErbB1)_P:GAP:(Shc_P):Grb2:Sos [plasma membrane] + Ras:GDP <=> 2(EGF:ErbB1)_P:GAP:(Shc_P):Grb2:Sos:(Ras:GTP) [plasma membrane]
   rate = k21 * c35 * c26 - kd21 * c37
337. v346 2(EGF:ErbB1)#P:GAP:Grb2:Sos +  Ras:GDP  -> 2(EGF:ErbB1)#P:GAP:Grb2:Sos:(Ras:GTP)  k21 kd21: 2(EGF:ErbB1)_P:GAP:Grb2:Sos [plasma membrane] + Ras:GDP <=> 2(EGF:ErbB1)_P:GAP:Grb2:Sos:(Ras:GTP) [plasma membrane]
   rate = k21 * c25 * c26 - kd21 * c29
338. v347 (ErbB1:ErbB2)#P:GAP:(Shc#P):Grb2:Sos +  Ras:GDP  -> (ErbB1:ErbB2)#P:GAP:(Shc#P):Grb2:Sos:(Ras:GTP)  k21 kd21: (ErbB1:ErbB2)_P:GAP:(Shc_P):Grb2:Sos [plasma membrane] + Ras:GDP <=> (ErbB1:ErbB2)_P:GAP:(Shc_P):Grb2:Sos:(Ras:GTP) [plasma membrane]
   rate = k21 * c198 * c26 - kd21 * c216
339. v348 (ErbB1:ErbB3)#P:GAP:(Shc#P):Grb2:Sos +  Ras:GDP  -> (ErbB1:ErbB3)#P:GAP:(Shc#P):Grb2:Sos:(Ras:GTP)  k21 kd21: (ErbB1:ErbB3)_P:GAP:(Shc_P):Grb2:Sos [plasma membrane] + Ras:GDP <=> (ErbB1:ErbB3)_P:GAP:(Shc_P):Grb2:Sos:(Ras:GTP) [plasma membrane]
   rate = k21 * c199 * c26 - kd21 * c217
340. v349 (ErbB1:ErbB4)#P:GAP:(Shc#P):Grb2:Sos +  Ras:GDP  -> (ErbB1:ErbB4)#P:GAP:(Shc#P):Grb2:Sos:(Ras:GTP)  k21 kd21: (ErbB1:ErbB4)_P:GAP:(Shc_P):Grb2:Sos [plasma membrane] + Ras:GDP <=> (ErbB1:ErbB4)_P:GAP:(Shc_P):Grb2:Sos:(Ras:GTP) [plasma membrane]
   rate = k21 * c200 * c26 - kd21 * c218
341. v350 (ErbB1:ErbB2)#P:GAP:(Shc#P):Grb2:Sos +  Ras:GDP  -> (ErbB1:ErbB2)#P:GAP:(Shc#P):Grb2:Sos:(Ras:GTP)  k21 kd21: (ErbB1:ErbB2)_P:GAP:(Shc_P):Grb2:Sos [endosomal membrane] + Ras:GDP <=> (ErbB1:ErbB2)_P:GAP:(Shc_P):Grb2:Sos:(Ras:GTP) [endosomal membrane]
   rate = k21 * c201 * c26 - kd21 * c219
342. v351 (ErbB1:ErbB3)#P:GAP:(Shc#P):Grb2:Sos +  Ras:GDP  -> (ErbB1:ErbB3)#P:GAP:(Shc#P):Grb2:Sos:(Ras:GTP)  k21 kd21: (ErbB1:ErbB3)_P:GAP:(Shc_P):Grb2:Sos [endosomal membrane] + Ras:GDP <=> (ErbB1:ErbB3)_P:GAP:(Shc_P):Grb2:Sos:(Ras:GTP) [endosomal membrane]
   rate = k21 * c202 * c26 - kd21 * c220
343. v352 (ErbB1:ErbB4)#P:GAP:(Shc#P):Grb2:Sos +  Ras:GDP  -> (ErbB1:ErbB4)#P:GAP:(Shc#P):Grb2:Sos:(Ras:GTP)  k21 kd21: (ErbB1:ErbB4)_P:GAP:(Shc_P):Grb2:Sos [endosomal membrane] + Ras:GDP <=> (ErbB1:ErbB4)_P:GAP:(Shc_P):Grb2:Sos:(Ras:GTP) [endosomal membrane]
   rate = k21 * c203 * c26 - kd21 * c221
344. v353 (ErbB1:ErbB2)#P:GAP:Grb2:Sos +  Ras:GDP  -> (ErbB1:ErbB2)#P:GAP:Grb2:Sos:(Ras:GTP)  k21 kd21: (ErbB1:ErbB2)_P:GAP:Grb2:Sos [plasma membrane] + Ras:GDP <=> (ErbB1:ErbB2)_P:GAP:Grb2:Sos:(Ras:GTP) [plasma membrane]
   rate = k21 * c234 * c26 - kd21 * c252
345. v354 (ErbB1:ErbB3)#P:GAP:Grb2:Sos +  Ras:GDP  -> (ErbB1:ErbB3)#P:GAP:Grb2:Sos:(Ras:GTP)  k21 kd21: (ErbB1:ErbB3)_P:GAP:Grb2:Sos [plasma membrane] + Ras:GDP <=> (ErbB1:ErbB3)_P:GAP:Grb2:Sos:(Ras:GTP) [plasma membrane]
   rate = k21 * c235 * c26 - kd21 * c253
346. v355 (ErbB1:ErbB4)#P:GAP:Grb2:Sos +  Ras:GDP  -> (ErbB1:ErbB4)#P:GAP:Grb2:Sos:(Ras:GTP)  k21 kd21: (ErbB1:ErbB4)_P:GAP:Grb2:Sos [plasma membrane] + Ras:GDP <=> (ErbB1:ErbB4)_P:GAP:Grb2:Sos:(Ras:GTP) [plasma membrane]
   rate = k21 * c236 * c26 - kd21 * c254
347. v356 (ErbB1:ErbB2)#P:GAP:Grb2:Sos +  Ras:GDP  -> (ErbB1:ErbB2)#P:GAP:Grb2:Sos:(Ras:GTP)  k21 kd21: (ErbB1:ErbB2)_P:GAP:Grb2:Sos [endosomal membrane] + Ras:GDP <=> (ErbB1:ErbB2)_P:GAP:Grb2:Sos:(Ras:GTP) [endosomal membrane]
   rate = k21 * c237 * c26 - kd21 * c255
348. v357 (ErbB1:ErbB3)#P:GAP:Grb2:Sos +  Ras:GDP  -> (ErbB1:ErbB3)#P:GAP:Grb2:Sos:(Ras:GTP)  k21 kd21: (ErbB1:ErbB3)_P:GAP:Grb2:Sos [endosomal membrane] + Ras:GDP <=> (ErbB1:ErbB3)_P:GAP:Grb2:Sos:(Ras:GTP) [endosomal membrane]
   rate = k21 * c238 * c26 - kd21 * c256
349. v358 (ErbB1:ErbB4)#P:GAP:Grb2:Sos +  Ras:GDP  -> (ErbB1:ErbB4)#P:GAP:Grb2:Sos:(Ras:GTP)  k21 kd21: (ErbB1:ErbB4)_P:GAP:Grb2:Sos [endosomal membrane] + Ras:GDP <=> (ErbB1:ErbB4)_P:GAP:Grb2:Sos:(Ras:GTP) [endosomal membrane]
   rate = k21 * c239 * c26 - kd21 * c257
350. v359 (ErbB3:ErbB2)#P:GAP:(Shc#P):Grb2:Sos +  Ras:GDP  -> (ErbB3:ErbB2)#P:GAP:(Shc#P):Grb2:Sos:(Ras:GTP)  k21 kd21: (ErbB3:ErbB2)_P:GAP:(Shc_P):Grb2:Sos [plasma membrane] + Ras:GDP <=> (ErbB3:ErbB2)_P:GAP:(Shc_P):Grb2:Sos:(Ras:GTP) [plasma membrane]
   rate = k21 * c363 * c26 - kd21 * c375
351. v360 (ErbB3:ErbB2)#P:GAP:(Shc#P):Grb2:Sos +  Ras:GDP  -> (ErbB3:ErbB2)#P:GAP:(Shc#P):Grb2:Sos:(Ras:GTP)  k21 kd21: (ErbB3:ErbB2)_P:GAP:(Shc_P):Grb2:Sos [endosomal membrane] + Ras:GDP <=> (ErbB3:ErbB2)_P:GAP:(Shc_P):Grb2:Sos:(Ras:GTP) [endosomal membrane]
   rate = k21 * c365 * c26 - kd21 * c377
352. v361 (ErbB4:ErbB2)#P:GAP:(Shc#P):Grb2:Sos +  Ras:GDP  -> (ErbB4:ErbB2)#P:GAP:(Shc#P):Grb2:Sos:(Ras:GTP)  k21 kd21: (ErbB4:ErbB2)_P:GAP:(Shc_P):Grb2:Sos [plasma membrane] + Ras:GDP <=> (ErbB4:ErbB2)_P:GAP:(Shc_P):Grb2:Sos:(Ras:GTP) [plasma membrane]
   rate = k21 * c366 * c26 - kd21 * c378
353. v362 (ErbB4:ErbB2)#P:GAP:(Shc#P):Grb2:Sos +  Ras:GDP  -> (ErbB4:ErbB2)#P:GAP:(Shc#P):Grb2:Sos:(Ras:GTP)  k21 kd21: (ErbB4:ErbB2)_P:GAP:(Shc_P):Grb2:Sos [endosomal membrane] + Ras:GDP <=> (ErbB4:ErbB2)_P:GAP:(Shc_P):Grb2:Sos:(Ras:GTP) [endosomal membrane]
   rate = k21 * c368 * c26 - kd21 * c380
354. v363 (ErbB3:ErbB2)#P:GAP:Grb2:Sos +  Ras:GDP  -> (ErbB3:ErbB2)#P:GAP:Grb2:Sos:(Ras:GTP)  k21 kd21: (ErbB3:ErbB2)_P:GAP:Grb2:Sos [plasma membrane] + Ras:GDP <=> (ErbB3:ErbB2)_P:GAP:Grb2:Sos:(Ras:GTP) [plasma membrane]
   rate = k21 * c387 * c26 - kd21 * c399
355. v364 (ErbB3:ErbB2)#P:GAP:Grb2:Sos +  Ras:GDP  -> (ErbB3:ErbB2)#P:GAP:Grb2:Sos:(Ras:GTP)  k21 kd21: (ErbB3:ErbB2)_P:GAP:Grb2:Sos [endosomal membrane] + Ras:GDP <=> (ErbB3:ErbB2)_P:GAP:Grb2:Sos:(Ras:GTP) [endosomal membrane]
   rate = k21 * c389 * c26 - kd21 * c401
356. v365 (ErbB4:ErbB2)#P:GAP:Grb2:Sos +  Ras:GDP  -> (ErbB4:ErbB2)#P:GAP:Grb2:Sos:(Ras:GTP)  k21 kd21: (ErbB4:ErbB2)_P:GAP:Grb2:Sos [plasma membrane] + Ras:GDP <=> (ErbB4:ErbB2)_P:GAP:Grb2:Sos:(Ras:GTP) [plasma membrane]
   rate = k21 * c390 * c26 - kd21 * c402
357. v366 (ErbB4:ErbB2)#P:GAP:Grb2:Sos +  Ras:GDP  -> (ErbB4:ErbB2)#P:GAP:Grb2:Sos:(Ras:GTP)  k21 kd21: (ErbB4:ErbB2)_P:GAP:Grb2:Sos [endosomal membrane] + Ras:GDP <=> (ErbB4:ErbB2)_P:GAP:Grb2:Sos:(Ras:GTP) [endosomal membrane]
   rate = k21 * c392 * c26 - kd21 * c404
358. v367 Shc +  2(EGF:ErbB1)#P:GAP  -> 2(EGF:ErbB1)#P:GAP:Shc  k22 kd22: Shc + 2(EGF:ErbB1)_P:GAP [plasma membrane] <=> 2(EGF:ErbB1)_P:GAP:Shc [plasma membrane]
   rate = k22 * c31 * c15 - kd22 * c32
359. v368 Shc +  2(EGF:ErbB1)#P:GAP  -> 2(EGF:ErbB1)#P:GAP:Shc  k22 kd22: Shc + 2(EGF:ErbB1)_P:GAP [endosomal membrane] <=> 2(EGF:ErbB1)_P:GAP:Shc [endosomal membrane]
   rate = k22 * c31 * c17 - kd22 * c63
360. v369 Shc +  (ErbB1:ErbB2)#P:GAP  -> (ErbB1:ErbB2)#P:GAP:Shc  k22 kd22b: Shc + (ErbB1:ErbB2)_P:GAP [plasma membrane] <=> (ErbB1:ErbB2)_P:GAP:Shc [plasma membrane]
   rate = k22 * c31 * c151 - kd22b * c171
361. v370 Shc +  (ErbB1:ErbB3)#P:GAP  -> (ErbB1:ErbB3)#P:GAP:Shc  k22 kd22b: Shc + (ErbB1:ErbB3)_P:GAP [plasma membrane] <=> (ErbB1:ErbB3)_P:GAP:Shc [plasma membrane]
   rate = k22 * c31 * c152 - kd22b * c172
362. v371 Shc +  (ErbB1:ErbB4)#P:GAP  -> (ErbB1:ErbB4)#P:GAP:Shc  k22 kd22b: Shc + (ErbB1:ErbB4)_P:GAP [plasma membrane] <=> (ErbB1:ErbB4)_P:GAP:Shc [plasma membrane]
   rate = k22 * c31 * c153 - kd22b * c173
363. v372 Shc +  (ErbB1:ErbB2)#P:GAP  -> (ErbB1:ErbB2)#P:GAP:Shc  k22 kd22b: Shc + (ErbB1:ErbB2)_P:GAP [endosomal membrane] <=> (ErbB1:ErbB2)_P:GAP:Shc [endosomal membrane]
   rate = k22 * c31 * c165 - kd22b * c174
364. v373 Shc +  (ErbB1:ErbB3)#P:GAP  -> (ErbB1:ErbB3)#P:GAP:Shc  k22 kd22b: Shc + (ErbB1:ErbB3)_P:GAP [endosomal membrane] <=> (ErbB1:ErbB3)_P:GAP:Shc [endosomal membrane]
   rate = k22 * c31 * c166 - kd22b * c175
365. v374 Shc +  (ErbB1:ErbB4)#P:GAP  -> (ErbB1:ErbB4)#P:GAP:Shc  k22 kd22b: Shc + (ErbB1:ErbB4)_P:GAP [endosomal membrane] <=> (ErbB1:ErbB4)_P:GAP:Shc [endosomal membrane]
   rate = k22 * c31 * c167 - kd22b * c176
366. v375 Shc +  2(ErbB2)#P:GAP  -> 2(ErbB2)#P:GAP:Shc  k22 kd22b: Shc + 2(ErbB2)_P:GAP [plasma membrane] <=> 2(ErbB2)_P:GAP:Shc [plasma membrane]
   rate = k22 * c31 * c291 - kd22b * c294
367. v376 Shc +  2(ErbB2)#P:GAP  -> 2(ErbB2)#P:GAP:Shc  k22 kd22b: Shc + 2(ErbB2)_P:GAP [endosomal membrane] <=> 2(ErbB2)_P:GAP:Shc [endosomal membrane]
   rate = k22 * c31 * c293 - kd22b * c296
368. v377 Shc +  (ErbB3:ErbB2)#P:GAP  -> (ErbB3:ErbB2)#P:GAP:Shc  k22 kd22b: Shc + (ErbB3:ErbB2)_P:GAP [plasma membrane] <=> (ErbB3:ErbB2)_P:GAP:Shc [plasma membrane]
   rate = k22 * c31 * c341 - kd22b * c347
369. v378 Shc +  (ErbB3:ErbB2)#P:GAP  -> (ErbB3:ErbB2)#P:GAP:Shc  k22 kd22b: Shc + (ErbB3:ErbB2)_P:GAP [endosomal membrane] <=> (ErbB3:ErbB2)_P:GAP:Shc [endosomal membrane]
   rate = k22 * c31 * c343 - kd22b * c349
370. v379 Shc +  (ErbB4:ErbB2)#P:GAP  -> (ErbB4:ErbB2)#P:GAP:Shc  k22 kd22: Shc + (ErbB4:ErbB2)_P:GAP [plasma membrane] <=> (ErbB4:ErbB2)_P:GAP:Shc [plasma membrane]
   rate = k22 * c31 * c344 - kd22 * c348
371. v380 Shc +  (ErbB4:ErbB2)#P:GAP  -> (ErbB4:ErbB2)#P:GAP:Shc  k22 kd22: Shc + (ErbB4:ErbB2)_P:GAP [endosomal membrane] <=> (ErbB4:ErbB2)_P:GAP:Shc [endosomal membrane]
   rate = k22 * c31 * c346 - kd22 * c350
372. v381 (ErbB3:ErbB2)#P:GAP:Shc +    -> (ErbB3:ErbB2)#P:GAP:(Shc#P)  k23 kd23: (ErbB3:ErbB2)_P:GAP:Shc [plasma membrane] <=> (ErbB3:ErbB2)_P:GAP:(Shc_P) [plasma membrane]
   rate = k23 * c347 - kd23 * c351
373. v382 (ErbB3:ErbB2)#P:GAP:Shc +    -> (ErbB3:ErbB2)#P:GAP:(Shc#P)  k23 kd23: (ErbB3:ErbB2)_P:GAP:Shc [endosomal membrane] <=> (ErbB3:ErbB2)_P:GAP:(Shc_P) [endosomal membrane]
   rate = k23 * c349 - kd23 * c353
374. v383 (ErbB4:ErbB2)#P:GAP:Shc +    -> (ErbB4:ErbB2)#P:GAP:(Shc#P)  k23 kd23: (ErbB4:ErbB2)_P:GAP:Shc [plasma membrane] <=> (ErbB4:ErbB2)_P:GAP:(Shc_P) [plasma membrane]
   rate = k23 * c348 - kd23 * c354
375. v384 (ErbB4:ErbB2)#P:GAP:Shc +    -> (ErbB4:ErbB2)#P:GAP:(Shc#P)  k23 kd23: (ErbB4:ErbB2)_P:GAP:Shc [endosomal membrane] <=> (ErbB4:ErbB2)_P:GAP:(Shc_P) [endosomal membrane]
   rate = k23 * c350 - kd23 * c356
376. v385 2(ErbB2)#P:GAP:Shc +    -> 2(ErbB2)#P:GAP:(Shc#P)  k23 kd23: 2(ErbB2)_P:GAP:Shc [plasma membrane] <=> 2(ErbB2)_P:GAP:(Shc_P) [plasma membrane]
   rate = k23 * c294 - kd23 * c297
377. v386 2(ErbB2)#P:GAP:Shc +    -> 2(ErbB2)#P:GAP:(Shc#P)  k23 kd23: 2(ErbB2)_P:GAP:Shc [endosomal membrane] <=> 2(ErbB2)_P:GAP:(Shc_P) [endosomal membrane]
   rate = k23 * c296 - kd23 * c299
378. v387 2(EGF:ErbB1)#P:GAP:Shc +    -> 2(EGF:ErbB1)#P:GAP:(Shc#P)  k23 kd23: 2(EGF:ErbB1)_P:GAP:Shc [endosomal membrane] <=> 2(EGF:ErbB1)_P:GAP:(Shc_P) [endosomal membrane]
   rate = k23 * c63 - kd23 * c64
379. v388 2(EGF:ErbB1)#P:GAP:Shc +    -> 2(EGF:ErbB1)#P:GAP:(Shc#P)  k23 kd23: 2(EGF:ErbB1)_P:GAP:Shc [plasma membrane] <=> 2(EGF:ErbB1)_P:GAP:(Shc_P) [plasma membrane]
   rate = k23 * c32 - kd23 * c33
380. v389 (ErbB1:ErbB2)#P:GAP:Shc +    -> (ErbB1:ErbB2)#P:GAP:(Shc#P)  k23 kd23: (ErbB1:ErbB2)_P:GAP:Shc [plasma membrane] <=> (ErbB1:ErbB2)_P:GAP:(Shc_P) [plasma membrane]
   rate = k23 * c171 - kd23 * c180
381. v390 (ErbB1:ErbB3)#P:GAP:Shc +    -> (ErbB1:ErbB3)#P:GAP:(Shc#P)  k23 kd23: (ErbB1:ErbB3)_P:GAP:Shc [plasma membrane] <=> (ErbB1:ErbB3)_P:GAP:(Shc_P) [plasma membrane]
   rate = k23 * c172 - kd23 * c181
382. v391 (ErbB1:ErbB4)#P:GAP:Shc +    -> (ErbB1:ErbB4)#P:GAP:(Shc#P)  k23 kd23: (ErbB1:ErbB4)_P:GAP:Shc [plasma membrane] <=> (ErbB1:ErbB4)_P:GAP:(Shc_P) [plasma membrane]
   rate = k23 * c173 - kd23 * c182
383. v392 (ErbB1:ErbB2)#P:GAP:Shc +    -> (ErbB1:ErbB2)#P:GAP:(Shc#P)  k23 kd23: (ErbB1:ErbB2)_P:GAP:Shc [endosomal membrane] <=> (ErbB1:ErbB2)_P:GAP:(Shc_P) [endosomal membrane]
   rate = k23 * c174 - kd23 * c183
384. v393 (ErbB1:ErbB3)#P:GAP:Shc +    -> (ErbB1:ErbB3)#P:GAP:(Shc#P)  k23 kd23: (ErbB1:ErbB3)_P:GAP:Shc [endosomal membrane] <=> (ErbB1:ErbB3)_P:GAP:(Shc_P) [endosomal membrane]
   rate = k23 * c175 - kd23 * c184
385. v394 (ErbB1:ErbB4)#P:GAP:Shc +    -> (ErbB1:ErbB4)#P:GAP:(Shc#P)  k23 kd23: (ErbB1:ErbB4)_P:GAP:Shc [endosomal membrane] <=> (ErbB1:ErbB4)_P:GAP:(Shc_P) [endosomal membrane]
   rate = k23 * c176 - kd23 * c185
386. v395 Sos +  2(EGF:ErbB1)#P:GAP:(Shc#P):Grb2  -> 2(EGF:ErbB1)#P:GAP:(Shc#P):Grb2:Sos  k25 kd25: Sos + 2(EGF:ErbB1)_P:GAP:(Shc_P):Grb2 [plasma membrane] <=> 2(EGF:ErbB1)_P:GAP:(Shc_P):Grb2:Sos [plasma membrane]
   rate = k25 * c24 * c34 - kd25 * c35
387. v396 Sos +  2(EGF:ErbB1)#P:GAP:(Shc#P):Grb2  -> 2(EGF:ErbB1)#P:GAP:(Shc#P):Grb2:Sos  k25 kd25: Sos + 2(EGF:ErbB1)_P:GAP:(Shc_P):Grb2 [endosomal membrane] <=> 2(EGF:ErbB1)_P:GAP:(Shc_P):Grb2:Sos [endosomal membrane]
   rate = k25 * c24 * c65 - kd25 * c66
388. v397 Sos +  (ErbB1:ErbB2)#P:GAP:(Shc#P):Grb2  -> (ErbB1:ErbB2)#P:GAP:(Shc#P):Grb2:Sos  k25 kd25: Sos + (ErbB1:ErbB2)_P:GAP:(Shc_P):Grb2 [plasma membrane] <=> (ErbB1:ErbB2)_P:GAP:(Shc_P):Grb2:Sos [plasma membrane]
   rate = k25 * c24 * c189 - kd25 * c198
389. v398 Sos +  (ErbB1:ErbB3)#P:GAP:(Shc#P):Grb2  -> (ErbB1:ErbB3)#P:GAP:(Shc#P):Grb2:Sos  k25 kd25: Sos + (ErbB1:ErbB3)_P:GAP:(Shc_P):Grb2 [plasma membrane] <=> (ErbB1:ErbB3)_P:GAP:(Shc_P):Grb2:Sos [plasma membrane]
   rate = k25 * c24 * c190 - kd25 * c199
390. v399 Sos +  (ErbB1:ErbB4)#P:GAP:(Shc#P):Grb2  -> (ErbB1:ErbB4)#P:GAP:(Shc#P):Grb2:Sos  k25 kd25: Sos + (ErbB1:ErbB4)_P:GAP:(Shc_P):Grb2 [plasma membrane] <=> (ErbB1:ErbB4)_P:GAP:(Shc_P):Grb2:Sos [plasma membrane]
   rate = k25 * c24 * c191 - kd25 * c200
391. v400 Sos +  (ErbB1:ErbB2)#P:GAP:(Shc#P):Grb2  -> (ErbB1:ErbB2)#P:GAP:(Shc#P):Grb2:Sos  k25 kd25: Sos + (ErbB1:ErbB2)_P:GAP:(Shc_P):Grb2 [endosomal membrane] <=> (ErbB1:ErbB2)_P:GAP:(Shc_P):Grb2:Sos [endosomal membrane]
   rate = k25 * c24 * c192 - kd25 * c201
392. v401 Sos +  (ErbB1:ErbB3)#P:GAP:(Shc#P):Grb2  -> (ErbB1:ErbB3)#P:GAP:(Shc#P):Grb2:Sos  k25 kd25: Sos + (ErbB1:ErbB3)_P:GAP:(Shc_P):Grb2 [endosomal membrane] <=> (ErbB1:ErbB3)_P:GAP:(Shc_P):Grb2:Sos [endosomal membrane]
   rate = k25 * c24 * c193 - kd25 * c202
393. v402 Sos +  (ErbB1:ErbB4)#P:GAP:(Shc#P):Grb2  -> (ErbB1:ErbB4)#P:GAP:(Shc#P):Grb2:Sos  k25 kd25: Sos + (ErbB1:ErbB4)_P:GAP:(Shc_P):Grb2 [endosomal membrane] <=> (ErbB1:ErbB4)_P:GAP:(Shc_P):Grb2:Sos [endosomal membrane]
   rate = k25 * c24 * c194 - kd25 * c203
394. v403 Sos +  2(ErbB2)#P:GAP:(Shc#P):Grb2  -> 2(ErbB2)#P:GAP:(Shc#P):Grb2:Sos  k25 kd25: Sos + 2(ErbB2)_P:GAP:(Shc_P):Grb2 [plasma membrane] <=> 2(ErbB2)_P:GAP:(Shc_P):Grb2:Sos [plasma membrane]
   rate = k25 * c24 * c300 - kd25 * c303
395. v404 Sos +  2(ErbB2)#P:GAP:(Shc#P):Grb2  -> 2(ErbB2)#P:GAP:(Shc#P):Grb2:Sos  k25 kd25: Sos + 2(ErbB2)_P:GAP:(Shc_P):Grb2 [endosomal membrane] <=> 2(ErbB2)_P:GAP:(Shc_P):Grb2:Sos [endosomal membrane]
   rate = k25 * c24 * c302 - kd25 * c305
396. v405 Sos +  (ErbB4:ErbB2)#P:GAP:(Shc#P):Grb2  -> (ErbB4:ErbB2)#P:GAP:(Shc#P):Grb2:Sos  k25 kd25: Sos + (ErbB4:ErbB2)_P:GAP:(Shc_P):Grb2 [plasma membrane] <=> (ErbB4:ErbB2)_P:GAP:(Shc_P):Grb2:Sos [plasma membrane]
   rate = k25 * c24 * c360 - kd25 * c366
397. v406 Sos +  (ErbB4:ErbB2)#P:GAP:(Shc#P):Grb2  -> (ErbB4:ErbB2)#P:GAP:(Shc#P):Grb2:Sos  k25 kd25: Sos + (ErbB4:ErbB2)_P:GAP:(Shc_P):Grb2 [endosomal membrane] <=> (ErbB4:ErbB2)_P:GAP:(Shc_P):Grb2:Sos [endosomal membrane]
   rate = k25 * c24 * c362 - kd25 * c368
398. v407 Sos +  (ErbB3:ErbB2)#P:GAP:(Shc#P):Grb2  -> (ErbB3:ErbB2)#P:GAP:(Shc#P):Grb2:Sos  k25 kd25: Sos + (ErbB3:ErbB2)_P:GAP:(Shc_P):Grb2 [plasma membrane] <=> (ErbB3:ErbB2)_P:GAP:(Shc_P):Grb2:Sos [plasma membrane]
   rate = k25 * c24 * c357 - kd25 * c363
399. v408 Sos +  (ErbB3:ErbB2)#P:GAP:(Shc#P):Grb2  -> (ErbB3:ErbB2)#P:GAP:(Shc#P):Grb2:Sos  k25 kd25: Sos + (ErbB3:ErbB2)_P:GAP:(Shc_P):Grb2 [endosomal membrane] <=> (ErbB3:ErbB2)_P:GAP:(Shc_P):Grb2:Sos [endosomal membrane]
   rate = k25 * c24 * c359 - kd25 * c365
400. v409 Ras:GTP +  Raf  -> Raf:Ras:GTP  k28 kd28: Ras:GTP + Raf <=> Raf:Ras:GTP
   rate = k28 * c28 * c41 - kd28 * c42
401. v410 (Ras:GTP)_i +  Raf  -> (Raf:Ras:GTP)_i  k28 kd28: (Ras:GTP)_i + Raf <=> (Raf:Ras:GTP)_i
   rate = k28 * c69 * c41 - kd28 * c70
402. v411 (Ras_activated:GTP)_i +  (Raf#P)_i  -> (Raf:Ras:GTP)_i  k29 kd29: (Ras_activated:GTP)_i + (Raf_P)_i <=> (Raf:Ras:GTP)_i
   rate = k29 * c71 * c72 - kd29 * c70
403. v412 Ras_activated:GTP +  Raf#P  -> Raf:Ras:GTP  k29 kd29: Ras_activated:GTP + Raf_P <=> Raf:Ras:GTP
   rate = k29 * c43 * c45 - kd29 * c42
404. v413 2(EGF:ErbB1)#P:GAP +  (Shc#P):Grb2:Sos  -> 2(EGF:ErbB1)#P:GAP:(Shc#P):Grb2:Sos  k32 kd32: 2(EGF:ErbB1)_P:GAP [plasma membrane] + (Shc_P):Grb2:Sos <=> 2(EGF:ErbB1)_P:GAP:(Shc_P):Grb2:Sos [plasma membrane]
   rate = k32 * c15 * c38 - kd32 * c35
405. v414 2(EGF:ErbB1)#P:GAP +  (Shc#P):Grb2:Sos  -> 2(EGF:ErbB1)#P:GAP:(Shc#P):Grb2:Sos  k32 kd32: 2(EGF:ErbB1)_P:GAP [endosomal membrane] + (Shc_P):Grb2:Sos <=> 2(EGF:ErbB1)_P:GAP:(Shc_P):Grb2:Sos [endosomal membrane]
   rate = k32 * c17 * c38 - kd32 * c66
406. v415 (ErbB1:ErbB2)#P:GAP +  (Shc#P):Grb2:Sos  -> (ErbB1:ErbB2)#P:GAP:(Shc#P):Grb2:Sos  k32 kd32: (ErbB1:ErbB2)_P:GAP [plasma membrane] + (Shc_P):Grb2:Sos <=> (ErbB1:ErbB2)_P:GAP:(Shc_P):Grb2:Sos [plasma membrane]
   rate = k32 * c151 * c38 - kd32 * c198
407. v416 (ErbB1:ErbB3)#P:GAP +  (Shc#P):Grb2:Sos  -> (ErbB1:ErbB3)#P:GAP:(Shc#P):Grb2:Sos  k32 kd32: (ErbB1:ErbB3)_P:GAP [plasma membrane] + (Shc_P):Grb2:Sos <=> (ErbB1:ErbB3)_P:GAP:(Shc_P):Grb2:Sos [plasma membrane]
   rate = k32 * c152 * c38 - kd32 * c199
408. v417 (ErbB1:ErbB4)#P:GAP +  (Shc#P):Grb2:Sos  -> (ErbB1:ErbB4)#P:GAP:(Shc#P):Grb2:Sos  k32 kd32: (ErbB1:ErbB4)_P:GAP [plasma membrane] + (Shc_P):Grb2:Sos <=> (ErbB1:ErbB4)_P:GAP:(Shc_P):Grb2:Sos [plasma membrane]
   rate = k32 * c153 * c38 - kd32 * c200
409. v418 (ErbB1:ErbB2)#P:GAP +  (Shc#P):Grb2:Sos  -> (ErbB1:ErbB2)#P:GAP:(Shc#P):Grb2:Sos  k32 kd32: (ErbB1:ErbB2)_P:GAP [endosomal membrane] + (Shc_P):Grb2:Sos <=> (ErbB1:ErbB2)_P:GAP:(Shc_P):Grb2:Sos [endosomal membrane]
   rate = k32 * c165 * c38 - kd32 * c201
410. v419 (ErbB1:ErbB3)#P:GAP +  (Shc#P):Grb2:Sos  -> (ErbB1:ErbB3)#P:GAP:(Shc#P):Grb2:Sos  k32 kd32: (ErbB1:ErbB3)_P:GAP [endosomal membrane] + (Shc_P):Grb2:Sos <=> (ErbB1:ErbB3)_P:GAP:(Shc_P):Grb2:Sos [endosomal membrane]
   rate = k32 * c166 * c38 - kd32 * c202
411. v420 (ErbB1:ErbB4)#P:GAP +  (Shc#P):Grb2:Sos  -> (ErbB1:ErbB4)#P:GAP:(Shc#P):Grb2:Sos  k32 kd32: (ErbB1:ErbB4)_P:GAP [endosomal membrane] + (Shc_P):Grb2:Sos <=> (ErbB1:ErbB4)_P:GAP:(Shc_P):Grb2:Sos [endosomal membrane]
   rate = k32 * c167 * c38 - kd32 * c203
412. v421 2(ErbB2)#P:GAP +  (Shc#P):Grb2:Sos  -> 2(ErbB2)#P:GAP:(Shc#P):Grb2:Sos  k32 kd32: 2(ErbB2)_P:GAP [plasma membrane] + (Shc_P):Grb2:Sos <=> 2(ErbB2)_P:GAP:(Shc_P):Grb2:Sos [plasma membrane]
   rate = k32 * c291 * c38 - kd32 * c303
413. v422 2(ErbB2)#P:GAP +  (Shc#P):Grb2:Sos  -> 2(ErbB2)#P:GAP:(Shc#P):Grb2:Sos  k32 kd32: 2(ErbB2)_P:GAP [endosomal membrane] + (Shc_P):Grb2:Sos <=> 2(ErbB2)_P:GAP:(Shc_P):Grb2:Sos [endosomal membrane]
   rate = k32 * c293 * c38 - kd32 * c305
414. v423 (ErbB3:ErbB2)#P:GAP +  (Shc#P):Grb2:Sos  -> (ErbB3:ErbB2)#P:GAP:(Shc#P):Grb2:Sos  k32 kd32: (ErbB3:ErbB2)_P:GAP [plasma membrane] + (Shc_P):Grb2:Sos <=> (ErbB3:ErbB2)_P:GAP:(Shc_P):Grb2:Sos [plasma membrane]
   rate = k32 * c341 * c38 - kd32 * c363
415. v424 (ErbB3:ErbB2)#P:GAP +  (Shc#P):Grb2:Sos  -> (ErbB3:ErbB2)#P:GAP:(Shc#P):Grb2:Sos  k32 kd32: (ErbB3:ErbB2)_P:GAP [endosomal membrane] + (Shc_P):Grb2:Sos <=> (ErbB3:ErbB2)_P:GAP:(Shc_P):Grb2:Sos [endosomal membrane]
   rate = k32 * c343 * c38 - kd32 * c365
416. v425 (ErbB4:ErbB2)#P:GAP +  (Shc#P):Grb2:Sos  -> (ErbB4:ErbB2)#P:GAP:(Shc#P):Grb2:Sos  k32 kd32: (ErbB4:ErbB2)_P:GAP [plasma membrane] + (Shc_P):Grb2:Sos <=> (ErbB4:ErbB2)_P:GAP:(Shc_P):Grb2:Sos [plasma membrane]
   rate = k32 * c344 * c38 - kd32 * c366
417. v426 (ErbB4:ErbB2)#P:GAP +  (Shc#P):Grb2:Sos  -> (ErbB4:ErbB2)#P:GAP:(Shc#P):Grb2:Sos  k32 kd32: (ErbB4:ErbB2)_P:GAP [endosomal membrane] + (Shc_P):Grb2:Sos <=> (ErbB4:ErbB2)_P:GAP:(Shc_P):Grb2:Sos [endosomal membrane]
   rate = k32 * c346 * c38 - kd32 * c368
418. v427 (Shc#P)  +  Grb2:Sos  -> (Shc#P):Grb2:Sos  k33 kd33: (Shc_P) + Grb2:Sos <=> (Shc_P):Grb2:Sos
   rate = k33 * c40 * c30 - kd33 * c38
419. v428 2(EGF:ErbB1)#P:GAP +  Grb2:Sos  -> 2(EGF:ErbB1)#P:GAP:Grb2:Sos  k34 kd34: 2(EGF:ErbB1)_P:GAP [plasma membrane] + Grb2:Sos <=> 2(EGF:ErbB1)_P:GAP:Grb2:Sos [plasma membrane]
   rate = k34 * c15 * c30 - kd34 * c25
420. v429 2(EGF:ErbB1)#P:GAP +  Grb2:Sos  -> 2(EGF:ErbB1)#P:GAP:Grb2:Sos  k34 kd34: 2(EGF:ErbB1)_P:GAP [endosomal membrane] + Grb2:Sos <=> 2(EGF:ErbB1)_P:GAP:Grb2:Sos [endosomal membrane]
   rate = k34 * c17 * c30 - kd34 * c19
421. v430 (ErbB1:ErbB2)#P:GAP +  Grb2:Sos  -> (ErbB1:ErbB2)#P:GAP:Grb2:Sos  k34 kd34: (ErbB1:ErbB2)_P:GAP [plasma membrane] + Grb2:Sos <=> (ErbB1:ErbB2)_P:GAP:Grb2:Sos [plasma membrane]
   rate = k34 * c151 * c30 - kd34 * c234
422. v431 (ErbB1:ErbB3)#P:GAP +  Grb2:Sos  -> (ErbB1:ErbB3)#P:GAP:Grb2:Sos  k34 kd34: (ErbB1:ErbB3)_P:GAP [plasma membrane] + Grb2:Sos <=> (ErbB1:ErbB3)_P:GAP:Grb2:Sos [plasma membrane]
   rate = k34 * c152 * c30 - kd34 * c235
423. v432 (ErbB1:ErbB4)#P:GAP +  Grb2:Sos  -> (ErbB1:ErbB4)#P:GAP:Grb2:Sos  k34 kd34: (ErbB1:ErbB4)_P:GAP [plasma membrane] + Grb2:Sos <=> (ErbB1:ErbB4)_P:GAP:Grb2:Sos [plasma membrane]
   rate = k34 * c153 * c30 - kd34 * c236
424. v433 (ErbB1:ErbB2)#P:GAP +  Grb2:Sos  -> (ErbB1:ErbB2)#P:GAP:Grb2:Sos  k34 kd34: (ErbB1:ErbB2)_P:GAP [endosomal membrane] + Grb2:Sos <=> (ErbB1:ErbB2)_P:GAP:Grb2:Sos [endosomal membrane]
   rate = k34 * c165 * c30 - kd34 * c237
425. v434 (ErbB1:ErbB3)#P:GAP +  Grb2:Sos  -> (ErbB1:ErbB3)#P:GAP:Grb2:Sos  k34 kd34: (ErbB1:ErbB3)_P:GAP [endosomal membrane] + Grb2:Sos <=> (ErbB1:ErbB3)_P:GAP:Grb2:Sos [endosomal membrane]
   rate = k34 * c166 * c30 - kd34 * c238
426. v435 (ErbB1:ErbB4)#P:GAP +  Grb2:Sos  -> (ErbB1:ErbB4)#P:GAP:Grb2:Sos  k34 kd34: (ErbB1:ErbB4)_P:GAP [endosomal membrane] + Grb2:Sos <=> (ErbB1:ErbB4)_P:GAP:Grb2:Sos [endosomal membrane]
   rate = k34 * c167 * c30 - kd34 * c239
427. v436 2(ErbB2)#P:GAP +  Grb2:Sos  -> 2(ErbB2)#P:GAP:Grb2:Sos  k34 kd34: 2(ErbB2)_P:GAP [plasma membrane] + Grb2:Sos <=> 2(ErbB2)_P:GAP:Grb2:Sos [plasma membrane]
   rate = k34 * c291 * c30 - kd34 * c315
428. v437 2(ErbB2)#P:GAP +  Grb2:Sos  -> 2(ErbB2)#P:GAP:Grb2:Sos  k34 kd34: 2(ErbB2)_P:GAP [endosomal membrane] + Grb2:Sos <=> 2(ErbB2)_P:GAP:Grb2:Sos [endosomal membrane]
   rate = k34 * c293 * c30 - kd34 * c317
429. v438 (ErbB3:ErbB2)#P:GAP +  Grb2:Sos  -> (ErbB3:ErbB2)#P:GAP:Grb2:Sos  k34 kd34: (ErbB3:ErbB2)_P:GAP [plasma membrane] + Grb2:Sos <=> (ErbB3:ErbB2)_P:GAP:Grb2:Sos [plasma membrane]
   rate = k34 * c341 * c30 - kd34 * c387
430. v439 (ErbB3:ErbB2)#P:GAP +  Grb2:Sos  -> (ErbB3:ErbB2)#P:GAP:Grb2:Sos  k34 kd34: (ErbB3:ErbB2)_P:GAP [endosomal membrane] + Grb2:Sos <=> (ErbB3:ErbB2)_P:GAP:Grb2:Sos [endosomal membrane]
   rate = k34 * c343 * c30 - kd34 * c389
431. v440 (ErbB4:ErbB2)#P:GAP +  Grb2:Sos  -> (ErbB4:ErbB2)#P:GAP:Grb2:Sos  k34 kd34: (ErbB4:ErbB2)_P:GAP [plasma membrane] + Grb2:Sos <=> (ErbB4:ErbB2)_P:GAP:Grb2:Sos [plasma membrane]
   rate = k34 * c344 * c30 - kd34 * c390
432. v441 (ErbB4:ErbB2)#P:GAP +  Grb2:Sos  -> (ErbB4:ErbB2)#P:GAP:Grb2:Sos  k34 kd34: (ErbB4:ErbB2)_P:GAP [endosomal membrane] + Grb2:Sos <=> (ErbB4:ErbB2)_P:GAP:Grb2:Sos [endosomal membrane]
   rate = k34 * c346 * c30 - kd34 * c392
433. v442 Sos +  Grb2  -> Grb2:Sos  k35 kd35: Sos + Grb2 <=> Grb2:Sos
   rate = k35 * c24 * c22 - kd35 * c30
434. v443 (Shc#P)  +    -> Shc  k36 kd36: (Shc_P) <=> Shc
   rate = k36 * c40 - kd36 * c31
435. v444 2(EGF:ErbB1)#P:GAP +  (Shc#P)   -> 2(EGF:ErbB1)#P:GAP:(Shc#P)  k37 kd37: 2(EGF:ErbB1)_P:GAP [plasma membrane] + (Shc_P) <=> 2(EGF:ErbB1)_P:GAP:(Shc_P) [plasma membrane]
   rate = k37 * c15 * c40 - kd37 * c33

This is Chen2009 - ErbB Signaling (BioModels BIOMD0000000255).

Organism: Homo sapiens
Publication: PMID 19156131
Annotated as: GO:0007265, GO:0000165, Reactome REACT_9417.3, GO:0007173

This is A431 IERMv1.0 model described in the article
Input-output behavior of ErbB signaling pathways as revealed by a mass action model trained against dynamic data.
William W Chen, Birgit Schoeberl, Paul J Jasper, Mario Niepel, Ulrik B Nielsen, Douglas A Lauffenburger and Peter K Sorger. Molecular Systems Biology 2009; 5:239. PMID: 19156131 , DOI: 10.1038/msb.2008.74
Abstract:
The ErbB signaling pathways, which regulate diverse physiological responses such as cell survival, proliferation and motility, have been subjected to extensive molecular analysis. Nonetheless, it remains poorly understood how different ligands induce different responses and how this is affected by oncogenic mutations. To quantify signal flow through ErbB-activated pathways we have constructed, trained and analyzed a mass action model of immediate-early signaling involving ErbB1-4 receptors (EGFR, HER2/Neu2, ErbB3 and ErbB4), and the MAPK and PI3K/Akt cascades. We find that parameter sensitivity is strongly dependent on the feature (e.g. ERK or Akt activation) or condition (e.g. EGF or heregulin stimulation) under examination and that this context dependence is informative with respect to mechanisms of signal propagation. Modeling predicts log-linear amplification so that significant ERK and Akt activation is observed at ligand concentrations far below the K(d) for receptor binding. However, MAPK and Akt modules isolated from the ErbB model continue to exhibit switch-like responses. Thus, key system-wide features of ErbB signaling arise from nonlinear interaction among signaling elements, the properties of which appear quite different in context and in isolation.
The sbml model is available as supplemental material to the article and at http://www.cdpcenter.org/resources/models/chen-et-al-2008/ . It was slightly changed to make it valid SBML and to incorporate the step functions, described in the readme file and needed for inhibitor preincubation. the equilibration processes end at 1800 sec, so to reproduce the dynamics shown in the publication and supplemental material, only the time points after 1800 need to be considered. The parameter set is the hand fitted one used for Sfigure 3 in the supplemental materials. All species are in molecules, apart from HRG, EGF and Inh, which are in M.
The results shown in SFigure 3 can be calculated dividing the parameters ERK_PP , AKT_PP and ERB_B1_P_tot by ERK_t , AKT_t and EGFR_t , respectively. Somehow we did not find the right scaleing factor for the phosphorylated ErbB1 receptor. Therefore the model does only qualitatively reproduces the timecourses shown in the first row of Sfigure 3. (part 6 of 9)